RIOK3 (RIO kinase 3 (yeast))
Signalling relations curated in SPIKE. Organism: Homo sapiens.

- Interacts with: PSMB1 (Y2H) [PMID 17145710, 17353931]; SNAP91 (IP) [PMID 17353931]; ARL1 (Y2H) [PMID 17145710, 17353931]; CALM3 (IP) [PMID 17353931]; SSR4 (Y2H) [PMID 17145710, 17353931]; MAGEA6 (Y2H) [PMID 17145710, 17353931]; FBL (Y2H) [PMID 17145710, 17353931]; DCHS1 (IP) [PMID 17353931]; RUVBL2 (Y2H) [PMID 17145710, 17353931]; CALM1 (Y2H) [PMID 17145710]; PSMC4 (Y2H) [PMID 17145710, 17353931]